DtxR family transcriptional regulator, iron-dependent repressor
KEGG ortholog K26252
Symbol: dtxR, ideR

Functional classification
- KEGG Orthology (KO) > Brite Hierarchies > Protein families: genetic information processing > Transcription factors
- Transcription factors > Prokaryotic type > Helix-turn-helix > Other families

Genes in model organisms
- Mycobacterium tuberculosis H37Rv: ideR

Cross-references
- COG: COG1321

References
- De Zoysa A et al. Molecular characterization of diphtheria toxin repressor (dtxR) genes present in nontoxigenic Corynebacterium diphtheriae strains isolated in the United Kingdom. J Clin Microbiol 43:223-8 (2005) doi:10.1128/JCM.43.1.223-228.2005
- Cheng Y et al. IdeR, a DtxR Family Iron Response Regulator, Controls Iron Homeostasis, Morphological Differentiation, Secondary Metabolism, and the Oxidative Stress  Response in Streptomyces avermitilis. Appl Environ Microbiol 84:e01503-18 (2018) doi:10.1128/AEM.01503-18
- Chou CJ et al. Functional studies of the Mycobacterium tuberculosis iron-dependent regulator. J Biol Chem 279:53554-61 (2004) doi:10.1074/jbc.M407385200
